GTF3C4: innate immunity interactions
Curated in InnateDB. Organism: Homo sapiens.

EED physically associates with GTF3C4 (physical association). anti bait coimmunoprecipitation, epithelial cell, prostate gland, PMID 24457600